Regulon: yybR regulon
Species: Bacillus subtilis subsp. subtilis str. 168
Database: Abasy Atlas
Regulator gene: BSU40540, transcriptional regulator (Cys-activated by oxidative stress)

Activated targets (2):
- yybR (BSU40540), HTH-type transcriptional regulator YybR: weak evidence
- yfkO (BSU07830), NAD(P)H nitroreductase YfkO: weak evidence
